Drug: Iproclozide (INN)
KEGG drug D07338

Properties:
  Formula: C11H15ClN2O2
  Exact mass: 242.0822
  Mol weight: 242.70

Efficacy:
  Antidepressant, Monoamine oxidase (MAO) inhibitor

Targets:
  MAO

Pathways of the targets:
  Glycine, serine and threonine metabolism (hsa00260)
  Arginine and proline metabolism (hsa00330)
  Histidine metabolism (hsa00340)
  Tyrosine metabolism (hsa00350)
  Phenylalanine metabolism (hsa00360)
  Tryptophan metabolism (hsa00380)
  Drug metabolism - cytochrome P450 (hsa00982)
  Serotonergic synapse (hsa04726)
  Dopaminergic synapse (hsa04728)

Interactions:
  Drug interaction

Class:
  Neuropsychiatric agent
  DG01568  MAO inhibitor
  DG01519  Non-selective monoamine oxidase inhibitor

Classification:
  Anatomical Therapeutic Chemical (ATC) classification > N NERVOUS SYSTEM > N06 PSYCHOANALEPTICS > N06A ANTIDEPRESSANTS > N06AF Monoamine oxidase inhibitors, non-selective > N06AF06 Iproclozide
  Drug groups > Neuropsychiatric agent > DG01568  MAO inhibitor > DG01519  Non-selective monoamine oxidase inhibitor
  Target-based classification of drugs > Enzymes > Oxidoreductases (EC1) > Amine oxidases > MAO

Comment:
  ATC code: N06AF06

Cross-references:
  CAS: 3544-35-2
  PubChem: 51091675
  LigandBox: D07338
  NIKKAJI: J7.961H
